# AZD8154
Type: synthetic organic

Targets:
- phosphatidylinositol-4,5-bisphosphate 3-kinase catalytic subunit alpha [PIK3CA] (inhibitor, inhibition; pIC50 7.3; human)
- phosphatidylinositol-4,5-bisphosphate 3-kinase catalytic subunit beta [PIK3CB] (inhibitor, inhibition; pKi 5.9; human)
- phosphatidylinositol-4,5-bisphosphate 3-kinase catalytic subunit delta [PIK3CD] (inhibitor, inhibition; pIC50 9.1; human)
- phosphatidylinositol-4,5-bisphosphate 3-kinase catalytic subunit gamma [PIK3CG] (inhibitor, inhibition; pIC50 9.1; human)